Causal activity model. Organism: Homo sapiens.

1. neuropeptide activity, enabled by NMU [PMID 15331768]
   input: NMUR1 [PMID 15331768]
   occurs in: extracellular region [PMID 15331768]
   part of: phospholipase C-activating G protein-coupled receptor signaling pathway [PMID 15331768]
   directly positively regulates (+) step 2 (NMUR2 G protein-coupled receptor activity) [PMID 15331768]
2. G protein-coupled receptor activity, enabled by NMUR2 [PMID 15331768]
   input: GNA11 [PMID 15331768]
   occurs in: plasma membrane [PMID 15331768]
   part of: phospholipase C-activating G protein-coupled receptor signaling pathway [PMID 15331768]
   directly positively regulates (+) step 3 (GNA11 G protein activity) [PMID 15331768]
3. G protein activity, enabled by GNA11 [PMID 15331768]
   input: PLCD1 [PMID 15331768]
   occurs in: cytoplasmic side of plasma membrane [PMID 18703424]
   part of: phospholipase C-activating G protein-coupled receptor signaling pathway [PMID 15331768]
   directly positively regulates (+) step 4 (PLCD1 phosphatidylinositol-4,5-bisphosphate phospholipase C activity) [PMID 31073061]
4. phosphatidylinositol-4,5-bisphosphate phospholipase C activity, enabled by PLCD1 [PMID 15331768]
   occurs in: cytoplasmic side of plasma membrane [PMID 15331768]
   output: 1D-myo-inositol 1,4,5-trisphosphate(6-) [PMID 15331768]
   part of: phospholipase C-activating G protein-coupled receptor signaling pathway [PMID 15331768]

Gene products: GNA11, NMU, NMUR1, NMUR2, PLCD1

Model: NMUR2-mediated signaling via G-alpha-11 (phospholipase c-activating, IP3) following NMU-25 binding (Human).